A KEGG ortholog group

Name of this ortholog: tubulin-specific chaperone D
KEGG ortholog K21767
Symbol: TBCD

[Genes in model organisms]
Homo sapiens (human): TBCD
Drosophila melanogaster (fruit fly): Tbcd
Caenorhabditis elegans (nematode): tbcd-1
Saccharomyces cerevisiae (budding yeast): CIN1
Arabidopsis thaliana (thale cress): TTN1
Rattus norvegicus (rat): Tbcd
Schizosaccharomyces pombe (fission yeast): alp1
